Cardiotoxicity of Janus kinase (JAK) inhibitors
Cardiotoxicity of Novel Targeted Hematological Therapies. Valentina Giudice, et al. Life (Basel). 2020 Dec;10(12):344. PMC7763613, F2

Cardiotoxicity of Janus kinase (JAK) inhibitors. JAK inhibitors can interfere with growth hormone and leptin pathways in adipocytes, causing dysregulation of lipolysis, metabolism, and blood pressure homeostasis. In adipocytes, JAK/signal transducer and activator of transcription (STAT) pathway, mainly through STAT5, is involved in regulation of lipolysis, glucose and lipid metabolism, response to insulin stimulation, and regulation of blood pressure. Inhibition of JAK/STAT in adipocytes can contribute to metabolic changes leading to weight gain and arterial hypertension development.

Automatic matches of the figure's words to Homo sapiens gene names (unchecked): JAK1, JAK2, JAK3, TYK2, STAT1, STAT5A, STAT6, STAT2, STAT3, STAT4, STAT5B
